A compound

## Reactions
this compound + 2 S-Adenosyl-L-methionine + Reduced acceptor <=> (2R,3R,5S,6R)-6-(Methyl)-2-(S-pantetheinyl)-carbapenam-3-carboxylate + S-Adenosyl-L-homocysteine + 5'-Deoxyadenosine + L-Methionine + Acceptor (R13357, EC 2.1.1.394)
Methylcobalamin + (2R,3R,5S)-2-(S-Pantetheinyl)-carbapenam-3-carboxylate + S-Adenosyl-L-methionine <=> Vitamin B12 + (2R,3R,5S,6R)-6-(Methyl)-2-(S-pantetheinyl)-carbapenam-3-carboxylate + 5'-Deoxyadenosine + L-Methionine (R13414, EC 2.1.1.394)
Pantetheine + (3S,5S)-Carbapenam-3-carboxylic acid + S-Adenosyl-L-methionine <=> (2R,3R,5S)-2-(S-Pantetheinyl)-carbapenam-3-carboxylate + 5'-Deoxyadenosine + L-Methionine (R13537, EC 4.4.1.44)

## Pathways
Carbapenem biosynthesis (map00332)
Biosynthesis of secondary metabolites (map01110)

This compound is (2R,3R,5R)-2-(S-Pantetheinyl)-carbapenam-3-carboxylate.
KEGG compound C22946
